A KEGG ortholog group

## Reactions catalysed
* ent-Copalyl diphosphate <=> ent-Isokaurene + Diphosphate (R09903)

## Pathways
* Diterpenoid biosynthesis (map00904)
* Biosynthesis of secondary metabolites (map01110)

## Functional classification
* Enzymes > 4. Lyases > 4.2  Carbon-oxygen lyases > 4.2.3  Acting on phosphates > 4.2.3.103  this ortholog

The ortholog described above: ent-isokaurene synthase
KEGG ortholog K16082
Symbol: KSL6
EC: 4.2.3.103

## Genes in model organisms
* Oryza sativa japonica (Japanese rice): KS5

## References
* Xu M et al. Functional characterization of the rice kaurene synthase-like gene family. Phytochemistry 68:312-26 (2007) doi:10.1016/j.phytochem.2006.10.016
* Xu M et al. Following evolution's lead to a single residue switch for diterpene synthase product outcome. Proc Natl Acad Sci U S A 104:7397-401 (2007) doi:10.1073/pnas.0611454104
